# SPAC11D3.17 regulon

Organism: Schizosaccharomyces pombe
Source: Gene Ontology annotations (PomBase)

Targets (50):
- mmf2 (SPAC1039.10), Pmf1-like isoleucine synthesis protein mmf2: target of RNA polymerase II cis-regulatory region sequence-specific DNA binding, high-throughput direct assay, PMID 40015273
- mam4 (SPAC10F6.12c), protein-S isoprenylcysteine O-methyltransferase Mam4: target of RNA polymerase II cis-regulatory region sequence-specific DNA binding, high-throughput direct assay, PMID 40015273
- caa1 (SPAC10F6.13c), aspartate aminotransferase: target of RNA polymerase II cis-regulatory region sequence-specific DNA binding, high-throughput direct assay, PMID 40015273
- SPOM_SPAC10F6.14C (SPAC10F6.14c), ABC1 kinase family protein: target of RNA polymerase II cis-regulatory region sequence-specific DNA binding, high-throughput direct assay, PMID 40015273
- SPOM_SPAC10F6.15 (SPAC10F6.15), uncharacterized protein: target of RNA polymerase II cis-regulatory region sequence-specific DNA binding, high-throughput direct assay, PMID 40015273
- hsp3104 (SPAC11D3.13), ThiJ domain protein, glyoxylase III: target of RNA polymerase II cis-regulatory region sequence-specific DNA binding, high-throughput direct assay, PMID 40015273
- SPOM_SPAC11D3.14C (SPAC11D3.14c), oxoprolinase: target of RNA polymerase II cis-regulatory region sequence-specific DNA binding, high-throughput direct assay, PMID 40015273
- SPOM_SPAC11D3.15 (SPAC11D3.15), ATP-hydrolizing 5-oxoprolinase: target of RNA polymerase II cis-regulatory region sequence-specific DNA binding, high-throughput direct assay, PMID 40015273
- SPOM_SPAC11D3.18C (SPAC11D3.18c), carboxylic acid transmembrane transporter: target of RNA polymerase II cis-regulatory region sequence-specific DNA binding, high-throughput direct assay, PMID 40015273
- aro1 (SPAC1834.02), multifunctional aromatic polypeptide Aro1: target of RNA polymerase II cis-regulatory region sequence-specific DNA binding, high-throughput direct assay, PMID 40015273
- SPOM_SPAC18G6.13 (SPAC18G6.13), uncharacterized protein: target of RNA polymerase II cis-regulatory region sequence-specific DNA binding, high-throughput direct assay, PMID 40015273
- rps7 (SPAC18G6.14c), 40S ribosomal protein eS7: target of RNA polymerase II cis-regulatory region sequence-specific DNA binding, high-throughput direct assay, PMID 40015273
- gih35 (SPAC20H4.09), ATP-dependent RNA helicase: target of RNA polymerase II cis-regulatory region sequence-specific DNA binding, high-throughput direct assay, PMID 40015273
- SPOM_SPAC26F1.11 (SPAC26F1.11), uncharacterized protein: target of RNA polymerase II cis-regulatory region sequence-specific DNA binding, high-throughput direct assay, PMID 40015273
- SPOM_SPAC56F8.13 (SPAC56F8.13), uncharacterized protein: target of RNA polymerase II cis-regulatory region sequence-specific DNA binding, high-throughput direct assay, PMID 40015273
- SPOM_SPAC56F8.15 (SPAC56F8.15), uncharacterized protein: target of RNA polymerase II cis-regulatory region sequence-specific DNA binding, high-throughput direct assay, PMID 40015273
- dgc1 (SPAC5H10.01), D-glutamate cyclase: target of RNA polymerase II cis-regulatory region sequence-specific DNA binding, high-throughput direct assay, PMID 40015273
- hsp3102 (SPAC5H10.02c), glyoxylase III Hsp3102: target of RNA polymerase II cis-regulatory region sequence-specific DNA binding, high-throughput direct assay, PMID 40015273
- SPOM_SPAC8E11.08C (SPAC8E11.08c), uncharacterized protein: target of RNA polymerase II cis-regulatory region sequence-specific DNA binding, high-throughput direct assay, PMID 40015273
- SPOM_SPAC8E11.10 (SPAC8E11.10), sorbose reductase: target of RNA polymerase II cis-regulatory region sequence-specific DNA binding, high-throughput direct assay, PMID 40015273
- SPOM_SPAC8E11.12 (SPAC8E11.12), uncharacterized protein: target of RNA polymerase II cis-regulatory region sequence-specific DNA binding, high-throughput direct assay, PMID 40015273
- gor1 (SPACUNK4.10), glyoxylate reductase: target of RNA polymerase II cis-regulatory region sequence-specific DNA binding, high-throughput direct assay, PMID 40015273
- SPOM_SPBC12C2.14C (SPBC12C2.14c), uncharacterized protein: target of RNA polymerase II cis-regulatory region sequence-specific DNA binding, high-throughput direct assay, PMID 40015273
- SPOM_SPBC530.15C (SPBC530.15c), spermidine family transporter: target of RNA polymerase II cis-regulatory region sequence-specific DNA binding, high-throughput direct assay, PMID 40015273
- SPOM_SPBC947.06C (SPBC947.06c), spermidine family transporter: target of RNA polymerase II cis-regulatory region sequence-specific DNA binding, high-throughput direct assay, PMID 40015273
- rrp1402 (SPBC947.07), ribosome biogenesis protein Rrp14-C: target of RNA polymerase II cis-regulatory region sequence-specific DNA binding, high-throughput direct assay, PMID 40015273
- sry1 (SPCC320.14), serine racemase Sry1: target of RNA polymerase II cis-regulatory region sequence-specific DNA binding, high-throughput direct assay, PMID 40015273
- gdh1 (SPCC622.12c), NADP-specific glutamate dehydrogenase Gdh1: target of RNA polymerase II cis-regulatory region sequence-specific DNA binding, high-throughput direct assay, PMID 40015273
- SPOM_SPCTRNAGLU.09 (SPCTRNAGLU.09), tRNA-Glu: target of RNA polymerase II cis-regulatory region sequence-specific DNA binding, high-throughput direct assay, PMID 40015273
- SPOM_SPNCRNA.1017 (SPNCRNA.1017), ncRNA: target of RNA polymerase II cis-regulatory region sequence-specific DNA binding, high-throughput direct assay, PMID 40015273
- SPOM_SPNCRNA.1054 (SPNCRNA.1054), ncRNA: target of RNA polymerase II cis-regulatory region sequence-specific DNA binding, high-throughput direct assay, PMID 40015273
- SPOM_SPNCRNA.1087 (SPNCRNA.1087), ncRNA: target of RNA polymerase II cis-regulatory region sequence-specific DNA binding, high-throughput direct assay, PMID 40015273
- SPOM_SPNCRNA.1195 (SPNCRNA.1195), ncRNA: target of RNA polymerase II cis-regulatory region sequence-specific DNA binding, high-throughput direct assay, PMID 40015273
- SPOM_SPNCRNA.1387 (SPNCRNA.1387), ncRNA: target of RNA polymerase II cis-regulatory region sequence-specific DNA binding, high-throughput direct assay, PMID 40015273
- SPOM_SPNCRNA.147 (SPNCRNA.147), ncRNA: target of RNA polymerase II cis-regulatory region sequence-specific DNA binding, high-throughput direct assay, PMID 40015273
- SPOM_SPNCRNA.397 (SPNCRNA.397), ncRNA: target of RNA polymerase II cis-regulatory region sequence-specific DNA binding, high-throughput direct assay, PMID 40015273
- SPOM_SPNCRNA.432 (SPNCRNA.432), ncRNA: target of RNA polymerase II cis-regulatory region sequence-specific DNA binding, high-throughput direct assay, PMID 40015273
- SPOM_SPNCRNA.609 (SPNCRNA.609), ncRNA: target of RNA polymerase II cis-regulatory region sequence-specific DNA binding, high-throughput direct assay, PMID 40015273
- SPOM_SPNCRNA.610 (SPNCRNA.610), ncRNA: target of RNA polymerase II cis-regulatory region sequence-specific DNA binding, high-throughput direct assay, PMID 40015273
- SPOM_SPNCRNA.611 (SPNCRNA.611), ncRNA: target of RNA polymerase II cis-regulatory region sequence-specific DNA binding, high-throughput direct assay, PMID 40015273
- SPOM_SPNCRNA.726 (SPNCRNA.726), ncRNA: target of RNA polymerase II cis-regulatory region sequence-specific DNA binding, high-throughput direct assay, PMID 40015273
- SPOM_SPNCRNA.796 (SPNCRNA.796), ncRNA: target of RNA polymerase II cis-regulatory region sequence-specific DNA binding, high-throughput direct assay, PMID 40015273
- SPOM_SPNCRNA.806 (SPNCRNA.806), ncRNA: target of RNA polymerase II cis-regulatory region sequence-specific DNA binding, high-throughput direct assay, PMID 40015273
- mrp1 (SPNCRNA.82), ncRNA: target of RNA polymerase II cis-regulatory region sequence-specific DNA binding, high-throughput direct assay, PMID 40015273
- SPOM_SPNCRNA.858 (SPNCRNA.858), ncRNA: target of RNA polymerase II cis-regulatory region sequence-specific DNA binding, high-throughput direct assay, PMID 40015273
- SPOM_SPNCRNA.861 (SPNCRNA.861), ncRNA: target of RNA polymerase II cis-regulatory region sequence-specific DNA binding, high-throughput direct assay, PMID 40015273
- SPOM_SPNCRNA.863 (SPNCRNA.863), ncRNA: target of RNA polymerase II cis-regulatory region sequence-specific DNA binding, high-throughput direct assay, PMID 40015273
- SPOM_SPNCRNA.903 (SPNCRNA.903), ncRNA: target of RNA polymerase II cis-regulatory region sequence-specific DNA binding, high-throughput direct assay, PMID 40015273
- SPOM_SPRRNA.10 (SPRRNA.10), 5S ribosomal RNA: target of RNA polymerase II cis-regulatory region sequence-specific DNA binding, high-throughput direct assay, PMID 40015273
- snoZ16 (SPSNORNA.10), ncRNA: target of RNA polymerase II cis-regulatory region sequence-specific DNA binding, high-throughput direct assay, PMID 40015273

Regulator gene: DNA-binding transcription factor, zf-fungal binuclear cluster type
